Organism: Streptococcus pyogenes serotype M12 (strain MGAS9429)

Member: Lipoprotein signal peptidase, gene lspA (MGAS9429_Spy0692), UniProt Q1JMD2, EC 3.4.23.36
  Release of signal peptides from bacterial membrane prolipoproteins. Hydrolyzes -Xaa-Yaa-Zaa-|-(S,diacylglyceryl)Cys-, in which Xaa is hydrophobic (preferably Leu), and Yaa (Ala or Ser) and Zaa (Gly or Ala) have small, neutral side chains.
  Location: Cell membrane; Multi-pass membrane protein
  Function: This protein specifically catalyzes the removal of signal peptides from prolipoproteins.
  Evidence for the pathway: by sequence model

Pathway: lipoprotein biosynthesis (signal peptide cleavage) (protein modification) in Streptococcus pyogenes serotype M12 (strain MGAS9429).
